Pathway: glycerophospholipid metabolism
Organism: Polynucleobacter asymbioticus (strain DSM 18221 / CIP 109841 / QLW-P1DMWA-1) (Polynucleobacter necessarius subsp. asymbioticus)

Class: Membrane lipid metabolism

Member: Glycerol-3-phosphate dehydrogenase [NAD(P)+], gene gpsA (Pnuc_1944), UniProt A4T092, EC 1.1.1.94
  dihydroxyacetone phosphate + NADH + H(+) => sn-glycerol 3-phosphate + NAD(+) [RHEA:11092]
  dihydroxyacetone phosphate + NADPH + H(+) => sn-glycerol 3-phosphate + NADP(+) [RHEA:11096]
  Location: Cytoplasm
  Function: Catalyzes the reduction of the glycolytic intermediate dihydroxyacetone phosphate (DHAP) to sn-glycerol 3-phosphate (G3P), the key precursor for phospholipid synthesis.
  Evidence for the pathway: by sequence model
